Genomic analysis of the polyamine biosynthesis pathway in duckweed Spirodela polyrhiza L.: presence of the arginine decarboxylase pathway, absence of the ornithine decarboxylase pathway, and response to abiotic stresses
Genomic analysis of the polyamine biosynthesis pathway in duckweed Spirodela polyrhiza L.: presence of the arginine decarboxylase pathway, absence of the ornithine decarboxylase pathway, and response to abiotic stresses. Rakesh K. Upadhyay, et al. Planta. 2021;254(5):108. PMC8545783, F10

Schematic representation of PA biosynthetic pathway in duckweed, tomato and Arabidopsis. Comparative analysis of PA biosynthetic pathway in duckweed versus land plants shows the absence of ODC pathway in duckweed as in Arabidopsis, while tomato harbors both ADC and ODC pathways. Like the bacterial ADC gene AdiA (Tolbert et al. ; Andréll et al. ; Deka et al. ) and Lactobacillus ODC gene (L30a OrnDC) (Momany et al. ), one of the duckweed ADC was found to be of prokaryotic origin which may utilize multiple substrates, such as lysine and ornithine
